Organism: Mycoplasmopsis pulmonis (strain UAB CTIP) (Mycoplasma pulmonis)

Sub-pathway: NAD(+) from deamido-NAD(+) (ammonia route)
Step 1 of 1: NH(3)-dependent NAD(+) synthetase, gene nadE (MYPU_6230), UniProt Q98PU6, EC 6.3.1.5
  deamido-NAD(+) + NH4(+) + ATP = AMP + diphosphate + NAD(+) + H(+) [RHEA:21188]
  Function: Catalyzes the ATP-dependent amidation of deamido-NAD to form NAD. Uses ammonia as a nitrogen source.
  Evidence for the pathway: by sequence model

Pathway: NAD(+) biosynthesis (cofactor biosynthesis) in Mycoplasmopsis pulmonis (strain UAB CTIP) (Mycoplasma pulmonis).
